PROC
Organism: Homo sapiens
Identifier: P04070
Protein name: Vitamin K-dependent protein C

Regulation collected from pathway and interaction resources:
1. PROCR (Endothelial protein C receptor) activates PROC [HINT, HPMR, HPRD, SPIKE, Wang; PMID 10681521, 12034704, 23454357, 7929370, 11099506, 16189514]
2. F5 (Coagulation factor V) activates PROC [HPRD, Wang; PMID 10026263, 1615482, 7989361]
3. PROS1 (Vitamin K-dependent protein S) activates PROC [Cui2007, HPRD, SPIKE, Wang; PMID 1615482, 2461936, 16189514]
4. F2 (Prothrombin) activates PROC [HINT, HPRD, Wang; PMID 22535660, 2544585]
5. GGCX (Vitamin K-dependent gamma-carboxylase) activates PROC [HPRD, SIGNOR, Wang; PMID 1498334, 28125048]
6. SERPINA5 (Plasma serine protease inhibitor) inhibits PROC [BioGRID, HPRD, SPIKE, Wang; PMID 11123896, 16189514]
7. THBD (Thrombomodulin) activates PROC [HPRD, SPIKE, Wang; PMID 11106601, 12588872]
8. CREB1 (Cyclic AMP-responsive element-binding protein 1) activates PROC [SPIKE; PMID 20864035]
9. F2+THBD complex activates PROC [SIGNOR; PMID 29880919]
10. FOXM1 (Forkhead box protein M1) acts on PROC [SPIKE; PMID 15933209]
11. NFIC (Nuclear factor 1 C-type) acts on PROC [SPIKE; PMID 15933209]
12. PF4 (Platelet factor 4) inhibits PROC [HPRD, Wang; PMID 9395524]
13. Signalling regulators without a cited paper, each inhibits PROC: A2M, C4BPA, DVL1, FRAT1, PPP2R5D, TFPI [Wang]
14. Signalling regulators without a cited paper, each activates PROC: F2R, FURIN, GSK3B, PFDN4 [Wang]
15. HNF1A (Hepatocyte nuclear factor 1-alpha) activates (majority of sources) or inhibits PROC [DoRothEA-A, ExTRI, NTNU.Curated, ORegAnno, PAZAR, TFactS, DoRothEA confidence A; PMID 11140943, 15933209, 7881411, 8945631, 9553065]
16. FOXM1 (Forkhead box protein M1) induces transcription of PROC [ExTRI, NTNU.Curated, ORegAnno, PAZAR, DoRothEA confidence D; PMID 7592627, 8945631, 15933209]
17. NFIC (Nuclear factor 1 C-type) induces transcription of PROC [DoRothEA-A, ExTRI, GEREDB, ORegAnno, PAZAR, RegNetwork, TRED, DoRothEA confidence A; PMID 15933209, 8945631, 9174162]
18. AR (Androgen receptor) regulates transcription of PROC [HTRIdb; PMID 20610535]
19. CEBPE (CCAAT/enhancer-binding protein epsilon) induces transcription of PROC [ORegAnno, DoRothEA confidence D; PMID 15933209]
20. ONECUT1 (Hepatocyte nuclear factor 6) induces transcription of PROC [TRRUST, DoRothEA confidence D; PMID 9553065]
21. SP1 (Transcription factor Sp1) induces transcription of PROC [DoRothEA-A, ORegAnno, PAZAR, TFactS, TRRD, DoRothEA confidence A; PMID 15933209]
22. Binding partners, no direction known: PROC [HINT, HPRD; PMID 12029084, 32532974, 9003757]; SERPINB6 [HPRD, SPIKE; PMID 7548163, 16189514]

Intercellular roles and location: extracellular, intracellular, receptor, secreted
SIGNOR pathways: Vitamin-K cycle